Ortholog: mannopine transport system permease protein
KEGG ortholog K11078
Symbol: attB

[Pathways]
  ABC transporters (map02010)

[Functional classification]
  KEGG Orthology (KO) > Brite Hierarchies > Protein families: signaling and cellular processes > Transporters
  Transporters > ABC transporters, prokaryotic type > Mineral and organic ion transporters > Mannopine transporter

[Cross-references]
  COG: COG1177
  TC: 3.A.1.11.3

[References]
  Hong SB and Farrand SK. Functional role of the Ti plasmid-encoded catabolic mannopine cyclase in mannityl opine catabolism by Agrobacterium spp. J Bacteriol 176:3576-83 (1994) PMID:8206835
  Oger P et al. Octopine-type Ti plasmids code for a mannopine-inducible dominant-negative allele of traR, the quorum-sensing activator that regulates Ti plasmid conjugal transfer. Mol Microbiol 27:277-88 (1998) PMID:9484884
  Kim KS et al. Intracellular accumulation of mannopine, an opine produced by crown gall tumors, transiently inhibits growth of Agrobacterium tumefaciens. Mol Plant Microbe Interact 14:793-803 (2001) doi:10.1094/MPMI.2001.14.6.793
  Matthysse AG et al. Requirement for genes with homology to ABC transport systems for attachment and virulence of Agrobacterium tumefaciens. J Bacteriol 178:5302-8 (1996) PMID:8752352
